One subsystem of Immanuel2024 - Bacillus subtilis Levan Biosynthesis (BioModels MODEL2504110001), a genome-scale metabolic model of Bacillus subtilis: 13 reactions and 15 genes.

- 2 3 Dihydrodipicolinate + Nicotinamide adenine dinucleotide -> Dipicolinate + H + Nicotinamide adenine dinucleotide reduced in the cytoplasm or Unknown. Dipicolinate synthase (EC 1.3.1), encoded by BG10781 and BG10782.
- ATP + H2O -> ADP + H + Phosphate in the cytoplasm or Unknown. ATP maintenance requirment (EC 3.6.1.15, 3.6.1.3, 3.6.1.5), no gene assigned.
- H2O + Penicillin <-> H + Penicilloic_acid in the cytoplasm or Unknown. beta lactamase (EC 3.5.2.6), encoded by BG11016 or BG11507.
- Choline + FAD -> Betaine_aldehyde + FADH2 in the cytoplasm or Unknown. choline dehydrogenase FAD dependent (EC 1.1.99.1), encoded by BG11941.
- Betaine_aldehyde + H2O + Nicotinamide adenine dinucleotide -> Glycine_betaine + 2 H + Nicotinamide adenine dinucleotide reduced in the cytoplasm or Unknown. betaine aldehyde dehydrogenase, encoded by BG11940.
- ATP + L_Glutamate + tRNA Glu -> AMP + L Glutamyl tRNA Glu + Diphosphate in the cytoplasm or Unknown. Glutamyl tRNA synthetase (EC 6.1.1, 6.1.1.17, 6.1.1.24), encoded by BG10154.
- Oxidized_glutathione + 2 H2O <-> 2 Reduced_glutathione + Hydrogen_peroxide in the extracellular. glutathione peroxidase (EC 1.11.1.9), encoded by BG11530.
- CO2 + H2O <-> H + Bicarbonate in the cytoplasm or Unknown. carbonate dehydratase HCO3 equilibration reaction (EC 4.2.1.1), no gene assigned.
- ATP + L_Methionine + tRNA Met -> AMP + L Methionyl tRNA Met + Diphosphate in the cytoplasm or Unknown. Methionyl tRNA synthetase (EC 6.1.1.10), encoded by BG10101.
- 10_Formyltetrahydrofolate + L Methionyl tRNA Met -> N Formylmethionyl tRNA + 5 6 7 8 Tetrahydrofolate in the cytoplasm or Unknown. Methionyl tRNA formyltransferase (EC 2.1.2.9), encoded by BG11937.
- H2O + H + Penicillin -> 6_Aminopenicillanate + Formate in the cytoplasm or Unknown. penicillin acylase, encoded by BG11885.
- 2 H + 2 Superoxide <-> Hydrogen_peroxide + O2 in the cytoplasm or Unknown. superoxide dismutase, encoded by BG11676.
- 2 Hydrogen_peroxide -> 2 H2O + O2 in the cytoplasm or Unknown. catalase (EC 1.11.1.21, 1.11.1.6), encoded by BG10849 or BG11102 or BG11945.

Subsystem: Other function